Pathway figure: Mechanisms of extracellular signal-regulated kinase/cAMP response element-binding protein/brain-derived neurotrophic factor signal transduction pathway in depressive disorder.
Paper: Mechanisms of extracellular signal-regulated kinase/cAMP response element-binding protein/brain-derived neurotrophic factor signal transduction pathway in depressive disorder. Hongyan Wang, et al. Neural Regen Res. 2013 Mar 25;8(9):843-852. PMC4146087, Figure 4

Caption: The convergence of several signal transduction pathways important in mood disorders on cAMP response element-binding (CREB) protein phosphorylation[].Since CREB acts as a transcription factor contributing to the control of cellular genetics, the term stimulus-transcription-coupling has been coined for this process. In these signaling cascades, postsynaptic cytoplasmic receptors, e.g., tropomyosin-receptor-kinase B (TrkB), glutamate receptors, monoaminergic receptors and others, are regarded as first messengers. They upregulate or downregulate a number of second messenger pathways, leading to the activation or inactivation of transcription factors such as CREB, a third messenger, which is activated by phosphorylation and acts via its cognate gene regulatory element (cAMP response element) in the promoter of target genes (the fourth messengers). As a representative target gene, brain-derived neurotrophic factor (BDNF) is shown, although there are several others known.CaM: Calmodulin; MAPK: mitogen-activated protein kinase; RSK: ribosomal S6 kinase; AC: adenylate cyclase; PKA: cAMP-dependent protein kinase; NE: noradrenaline; 5-HT: 5-hydroxytryptamine; NMDA-R: N-methyl-D- aspartate receptor; CAMKIV: Ca2+/calmodulin-dependent protein kinase.
